PDLIM3
Organism: Homo sapiens
Protein name: PDZ and LIM domain protein 3

Receptors in cell-cell communication lists:
1. CCR10 (C-C chemokine receptor type 10): listed by Kirouac 2010 (via LIANA), OmniPath ligrecextra; stimulation